Caption: Carotenoid metabolic pathways of Chlamydomonas reinhardtii. BKT, β-carotene ketolase; CHYB, β-carotene hydroxylase; CHYE, carotene e-hydroxylase; CRTISO, carotenoid isomerase; LCYB, lycopene b-cyclase; LCYE, lycopene e-cyclase; NSY, neoxanthin synthase; PDS, phytoene desaturase; VDE, violaxanthin de-epoxidase; ZDS, f-carotene desaturase; ZEP, zeaxanthin epoxidase. Gene expression levels of BKT, LCYE, ZDS and CHYB in P1, the WT and C18 are presented in a heat map (square pattern). The differential metabolite canthaxanthin is shown in a heatmap (circular pattern), too
Paper: Enhanced Carotenoid Production in Chlamydomonas reinhardtii by Overexpression of Endogenousand Exogenous Beta-Carotene Ketolase (BKT) Genes. Yuanhao Chen, et al. Int J Mol Sci. 2023 Jul;24(14). PMC10379168, F12
Pathway figure: Carotenoid metabolic pathways of Chlamydomonas reinhardtii
